BLMH: innate immunity interactions
Curated in InnateDB. Organism: Homo sapiens.

BLMH interacts with NUDT12 (physical association). two hybrid, PMID 25416956
BLMH interacts with WDYHV1 (physical association). two hybrid, PMID 25416956